Tetrahydrofolylpolyglutamate biosynthesis in Homo sapiens (Human)

Class: Cofactor biosynthesis

Member: Folylpolyglutamate synthase, mitochondrial, gene FPGS, UniProt Q05932, EC 6.3.2.17
  (6S)-5,6,7,8-tetrahydrofolyl-(gamma-L-Glu)(n) + L-glutamate + ATP = (6S)-5,6,7,8-tetrahydrofolyl-(gamma-L-Glu)(n+1) + ADP + phosphate + H(+) [RHEA:10580] PMID:1409616, PMID:17875718, PMID:18672898, PMID:8408018, PMID:8408020, PMID:8662720
  Cofactors: K(+), NH4(+)
  Regulation: Activated by 10 mM sodium bicarbonate.
  Location: [Isoform 1]: Mitochondrion inner membrane. Mitochondrion matrix. [Isoform 2]: Cytoplasm
